A human signalling or metabolic network element (an asterisk marks a variant)

Definition
Glc-6P -- GPI >> PFK >> ALDOA*

Steps
1) Glc-6P (alpha-D-Glucose 6-phosphate) is processed by GPI, then PFK (PFKL, PFKM, PFKP).
2) The mutant ALDOA* fails to act on the product of PFK.

Variants
  226v1 (ALDOA*)  ALDOA deficiency

Metabolites
  alpha-D-Glucose 6-phosphate (C00668)

Genes
  GPI; glucose-6-phosphate isomerase (GeneID 2821)
  PFKL; phosphofructokinase, liver type (GeneID 5211)
  PFKM; phosphofructokinase, muscle (GeneID 5213)
  PFKP; phosphofructokinase, platelet (GeneID 5214)
  ALDOA; aldolase, fructose-bisphosphate A (GeneID 226)

Name of this network: ALDOA deficiency in glycolysis
KEGG network element N00739, Homo sapiens
Type: Variant

Network maps
  Glycogen metabolism (nt06017)

Diseases
  Glycogen storage disease (H00069)
  Glycogen storage disease type XII (H01952)

References
  Kishi H et al. Human aldolase A deficiency associated with a hemolytic anemia: thermolabile aldolase due to a single base mutation. Proc Natl Acad Sci U S A 84:8623-7 (1987) PMID:2825199
